Regulon: PhnF regulon
Organism: Ralstonia metallidurans CH34
Source: RegPrecise 3
Regulator type: Transcription factor
Regulation mode: repressor
Size: 11 genes in 2 operons
Method: comparative genomics reconstruction; positions are relative to the first gene's start codon
Biological process: Phosphonate utilization
Regulator family: GntR/Others
Regulator locus tag: Rmet_0767
Regulog: PhnF - Ralstonia

Regulated operons:
Operon phnF-phnM-rcsF-phnN
  Site: CCTATACGTCTATACGTTTAGA at -155 (score 7)
  phnF (Rmet_0767): Transcriptional regulator for phosphonate utilization, GntR family
  phnM (Rmet_0768): Alpha-D-ribose-1-methylphosphonate-5-triphosphate hydrolase
  rcsF (Rmet_0769): Protein RcsF involved in phosphonates utilization
  phnN (Rmet_0770): Ribose 1,5-bisphosphokinase activity (phosphoribosyl diphosphate forming)
Operon phnG-phnH-phnI-phnJ-phnK-phnL-phnM
  Site: TCTAAACGTATAGACGTATAGG at -29 (score 7)
  phnG (Rmet_0766): Methylphosphonate degradation complex, carbon-phosphorus lyase subunit PhnG
  phnH (Rmet_0765): Methylphosphonate degradation complex, carbon-phosphorus lyase subunit PhnH
  phnI (Rmet_0764): Methylphosphonate degradation complex, carbon-phosphorus lyase subunit PhnI
  phnJ (Rmet_0763): Methylphosphonate degradation complex, carbon-phosphorus lyase subunit PhnJ
  phnK (Rmet_0762): Methylphosphonate degradation complex, carbon-phosphorus lyase subunit PhnK
  phnL (Rmet_0761): Methylphosphonate degradation complex, carbon-phosphorus lyase subunit PhnL
  phnM (Rmet_0760): Alpha-D-ribose-1-methylphosphonate-5-triphosphate hydrolase
